Lipoprotein biosynthesis (diacylglyceryl transfer) in Acidiphilium cryptum (strain JF-5)

Class: Protein modification

Member: Phosphatidylglycerol--prolipoprotein diacylglyceryl transferase, gene lgt (Acry_0425), UniProt A5FVL8, EC 2.5.1.145
  L-cysteinyl-[prolipoprotein] + a 1,2-diacyl-sn-glycero-3-phospho-(1'-sn-glycerol) = an S-1,2-diacyl-sn-glyceryl-L-cysteinyl-[prolipoprotein] + sn-glycerol 1-phosphate + H(+) [RHEA:56712]
  Location: Cell inner membrane; Multi-pass membrane protein
  Evidence for the pathway: by sequence model
